Reaction: hyodeoxycholate + NADP(+) + H2O = H(+) + O2 + NADPH + lithocholate
Mass and charge balanced.

The same reaction in each source database:
- BiGG: H2O H2O + Nicotinamide adenine dinucleotide phosphate + Hyodesoxycholic Acid = 2 H+ + Nicotinamide adenine dinucleotide phosphate - reduced + O2 O2 + Lithocholate
- ModelSEED: NADPH + O2 + H+ + Lithocholate = H2O + NADP + Hyodeoxycholate
- VMH: O2 + 2 h + Nicotinamide adenine dinucleotide phosphate - reduced + lithocholate => Water + Nicotinamide adenine dinucleotide phosphate + Hyodesoxycholic Acid

Names: Lithocholic acid 1beta-hydroxylase; lithocholate,NADPH:oxygen oxidoreductase(6alpha-hydroxylating); CYP3A4; CYP4A21; R07206; taurochenodeoxycholate 6alpha-hydroxylase; taurochenodeoxycholate 6alpha-monooxygenase; taurochenodeoxycholate,NADPH:oxygen oxidoreductase (6alpha-hydroxylating)
EC numbers: 1.14.13.97 (Transferred entry: 1.14.14.57)
Source identifiers: BiGG HMR_1838, ModelSEED rxn04985, VMH HMR_1838
MetaNetX MNXR192206
